Z-Arg-Arg-NHMec
KEGG compound C02334
Also called: Benzyloxycarbonylarginyl-arginine 4-methylcoumarin-7-ylamide

[Properties]
* Formula: C30H39N9O6
* Exact mass: 621.3023
* Mol weight: 621.6874

[Cross-references]
* CAS: 88937-61-5
* PubChem: 5384
* ChEBI: 10095
* NIKKAJI: J455.194J
